Organism: Homo sapiens

Regulation collected from pathway and interaction resources:
BFAR (Bifunctional apoptosis regulator) inhibits [this gene product] [SIGNOR; PMID 21068390]
CTCF (Transcriptional repressor CTCF) induces transcription of [this gene product] [DoRothEA-A, ENCODE-proximal, ORegAnno, PAZAR, DoRothEA confidence A; PMID 22951020]
KLF10 (Krueppel-like factor 10) induces transcription of [this gene product] [ExTRI, NTNU.Curated; PMID 21262377]
Binding partners, no direction known: BCL2 [BioGRID, HINT, HPRD, MPPI; PMID 9660918, 33961781]; ODF4 [HINT, HuRI, IntAct; PMID 33961781, 32296183]; RNF185 [HINT, HuRI, IntAct; PMID 33961781, 32296183]; SCN3B [HuRI, IntAct; PMID 32296183]

Intercellular roles and location: intracellular, peripheral, transmembrane

Target: TMBIM6
Identifier: P55061
Protein name: Bax inhibitor 1